Automatic matches of the figure's words to Homo sapiens gene names (unchecked): PLCB3, PLCG1, ATP2A1, PLCD3, PLCD4, GNA14, GNA15, PLCB4, ATP2A2, PLCD1, PLCZ1, PLCG2, ATP2A3, PLCB2, GNAQ, GNA11, PLCE1, PLCB1

Caption: Schematic illustration of the calcium signaling pathways that are modulated by the cannabinoid system. Activation CB1 receptors mobilizes the IP3pathway through a G protein-coupled process. Activation of IP3 receptors triggers calcium release from intracellular calcium stores, which in turn inhibits calcium influx mediated by activated NMDA receptor channels or by voltage-dependent calcium channels (data not shown). Depletion of intracellular calcium stores by SERCA pump inhibitor or blocking calcium release from intracellular calcium stores by IP3 receptor inhibitors prevents the cannabinoid from inhibiting the calcium influx related to the excitotoxicity of neurons and development of neuropathic pain. How the calcium release from intracellularly stores leads to the inhibition of NMDA receptors and/or voltage-dependent calcium channels remains to be determined.
Paper: Signaling Pathways from Cannabinoid Receptor-1 Activation to Inhibition of N-Methyl-d-Aspartic Acid Mediated Calcium Influx and Neurotoxicity in Dorsal Root Ganglion Neurons. Qing Liu, et al. J Pharmacol Exp Ther. 2009 Dec;331(3):1062-1070. PMC2784707, Fig. 9
Pathway figure: The calcium signaling pathways that are modulated by the cannabinoid system
